EC 1.5.1.1: 1-piperideine-2-carboxylate/1-pyrroline-2-carboxylate reductase [NAD(P)H] (BRENDA) (part 2 of 2)
Reaction: L-pipecolate + NAD(P)+ = 1-piperideine-2-carboxylate + NAD(P)H + H+

Protein in Mus musculus: studied in [Garweg 1980]
Natural substrates and products in Mus musculus: DELTA1-piperidine-2-carboxylate + NAD(P)H -> L-pipecolic acid + NAD(P)+ [Garweg 1980]; DELTA1-pyrroline-2-carboxylate + NAD(P)H -> L-proline + NAD(P)+ [Garweg 1980]
Substrates and products in Mus musculus: 1-pyrroline-2-carboxylate + NADH + H+ <=> L-proline + NAD+ [Garweg 1980]
Cofactors in Mus musculus: NADH [Garweg 1980]
Inhibitors (-) in Mus musculus: not: p-hydroxymercuribenzoate [Garweg 1980]; N-formyl-L-methionine (non competitive inhibition, EDTA decreases the inhibition rate) [Garweg 1980]
Ki in Mus musculus: 0.18 mM for N-formyl-L-methionine [Garweg 1980]
KM in Mus musculus: 0.02 mM for NADH (+ DELTA1-piperidine-2-carboxylate) [Garweg 1980]; 0.21 mM for DELTA1-piperidine-2-carboxylate [Garweg 1980]; 0.43 mM for NADH (+ DELTA1-pyrroline-2-carboxylate) [Garweg 1980]; 0.86 mM for DELTA1-pyrroline-2-carboxylate [Garweg 1980]
Specific activity in Mus musculus: specific activities in various brain regions [Garweg 1980]
Source tissue in Mus musculus: brain (prosencephalic region) [Garweg 1980]
pH optimum in Mus musculus: 5.2 (DELTA1-pyrroline-2-carboxylate) [Garweg 1980]; 5.4 (DELTA1-piperidine-2-carboxylate) [Garweg 1980]
Temperature optimum in Mus musculus: 30 °C (assay at) [Garweg 1980]

Protein in Sus scrofa: studied in [Hallen 2013]
Natural substrates and products in Sus scrofa: 1-piperideine-2-carboxylate + NAD(P)H + H+ <=> L-pipecolate + NAD(P)+ [Hallen 2013]; 1-pyrroline-2-carboxylate + NAD(P)H + H+ <=> L-proline + NAD(P)+ [Hallen 2013]
Cofactors in Sus scrofa: the enzyme purified from porcine kidney shows equal activity with NADPH and NADH [Hallen 2013]; NADH [Hallen 2013]; NADPH [Hallen 2013]
Localisation in Sus scrofa: cytosol [Hallen 2013]; soluble [Hallen 2013]
Source tissue in Sus scrofa: kidney (high enzyme activity) [Hallen 2013]
Purification in Sus scrofa: native enzyme partially from kidney [Hallen 2013]
Names used in Sus scrofa: ketimine reductase [Hallen 2013]; P2C reductase [Hallen 2013]; P2C/Pyr2C reductase [Hallen 2013]

Protein in Canis lupus familiaris: beagle [Garweg 1980]
Natural substrates and products in Canis lupus familiaris: DELTA1-piperidine-2-carboxylate + NAD(P)H -> L-pipecolic acid + NAD(P)+ [Garweg 1980]; DELTA1-pyrroline-2-carboxylate + NAD(P)H -> L-proline + NAD(P)+ [Garweg 1980]
Cofactors in Canis lupus familiaris: NADH [Garweg 1980]
Specific activity in Canis lupus familiaris: specific activities in various brain regions [Garweg 1980]
Source tissue in Canis lupus familiaris: brain (prosencephalic region) [Garweg 1980]
Temperature optimum in Canis lupus familiaris: 30 °C (assay at) [Garweg 1980]

Protein in Cercocebus sp.: monkey [Garweg 1980]
Natural substrates and products in Cercocebus sp.: DELTA1-piperidine-2-carboxylate + NAD(P)H -> L-pipecolic acid + NAD(P)+ [Garweg 1980]; DELTA1-pyrroline-2-carboxylate + NAD(P)H -> L-proline + NAD(P)+ [Garweg 1980]
Cofactors in Cercocebus sp.: NADH [Garweg 1980]
Specific activity in Cercocebus sp.: specific activities in various brain regions [Garweg 1980]
Source tissue in Cercocebus sp.: brain (prosencephalic region) [Garweg 1980]
Temperature optimum in Cercocebus sp.: 30 °C (assay at) [Garweg 1980]

Protein in Pisum sativum / Vigna radiata var. radiata: studied in [Meister 1957]
Natural substrates and products in Pisum sativum / Vigna radiata var. radiata: DELTA1-piperidine-2-carboxylate + NAD(P)H => L-pipecolic acid + NAD(P)+ [Meister 1957]; DELTA1-pyrroline-2-carboxylate + NAD(P)H => L-proline + NAD(P)+ [Meister 1957]
Cofactors in Pisum sativum / Vigna radiata var. radiata: NADH [Meister 1957]; NADPH [Meister 1957]
Source tissue in Pisum sativum / Vigna radiata var. radiata: seed (germinated seed) [Meister 1957]

Protein in Pseudomonas syringae: dpkA (Q4U331) [Goto 2005]
Reaction and mechanism in Pseudomonas syringae: L-proline + NAD(P)+ = 1-pyrroline-2-carboxylate + NAD(P)H + H+ (Mobile domains I and II of protein change their conformations to produce the catalytic form. Preference for NADPH over NADH is explained by the cofactor binding site architecture) [Goto 2005]
Cofactors in Pseudomonas syringae: NADP+ (preference for NADPH over NADH) [Goto 2005]; NADPH (preference for NADPH over NADH) [Goto 2005]
Subunits in Pseudomonas syringae: dimer (crystallization data) [Goto 2005]
Crystal structure in Pseudomonas syringae: unliganded enzyme, in complex with NADPH, and in complex with NADPH and pyrrole-2-carboxylate [Goto 2005]

Protein in Klebsiella aerogenes: studied in [Meister 1957]
Natural substrates and products in Klebsiella aerogenes: DELTA1-piperidine-2-carboxylate + NAD(P)H -> L-pipecolic acid + NAD(P)+ [Meister 1957]; DELTA1-pyrroline-2-carboxylate + NAD(P)H -> L-proline + NAD(P)+ [Meister 1957]
Cofactors in Klebsiella aerogenes: NADH [Meister 1957]; NADPH [Meister 1957]

Protein in Neurospora crassa: studied in [Meister 1957]
Natural substrates and products in Neurospora crassa: DELTA1-piperidine-2-carboxylate + NAD(P)H => L-pipecolic acid + NAD(P)+ [Meister 1957]; DELTA1-pyrroline-2-carboxylate + NAD(P)H => L-proline + NAD(P)+ [Meister 1957]
Cofactors in Neurospora crassa: NADH [Meister 1957]; NADPH [Meister 1957]

References:
[Garweg 1980] Garweg, G.; von Rehren, D.; Hintze, U. L-Pipecolate formation in the mammalian brain. Regional distribution of DELTA1-pyrroline-2-carboxylate reductase activity (1980), J. Neurochem., 35, 616-621.
[Meister 1957] Meister, A.; Radhakrishnan, A.N.; Buckley, S.D. Enzymatic synthesis of L-pipecolic acid and L-proline (1957), J. Biol. Chem., 229, 789-800.
[Goto 2005] Goto, M.; Muramatsu, H.; Mihara, H.; Kurihara, T.; Esaki, N.; Omi, R.; Miyahara, I.; Hirotsu, K. Crystal structures of DELTA1-piperideine-2-carboxylate/DELTA1-pyrroline-2-carboxylate reductase belonging to a new family of NAD(P)H-dependent oxidoreductases: conformational change, substrate recognition, and stereochemistry of the reaction (2005), J. Biol. Chem., 280, 40875-40884.
[Hallen 2013] Hallen, A.; Jamie, J.F.; Cooper, A.J. Lysine metabolism in mammalian brain an update on the importance of recent discoveries (2013), Amino Acids, 45, 1249-1272 .